Regulator: GMIP
Type: protein
Organism: Homo sapiens
Identifier: Q9P107
Protein name: GEM-interacting protein

Targets:
1. GMIP down-regulates the activity of CDC42 as a GTPase-activating protein. PMID 32203420
2. GMIP down-regulates the activity of RAC1 as a GTPase-activating protein. PMID 32203420
3. GMIP down-regulates the activity of RHOA as a GTPase-activating protein. PMID 32203420